Increase, Nuclear receptor E75b gene expression
Key event 1264, AOP-Wiki

Level of organisation: Molecular
Cell type: eukaryotic cell
Component: process gene expression (GO:0010467), object Eip75B protein, Drosophila (C061375), action increased
Upstream events: Increase, Ecdysone receptor hyperactivation
Downstream events: Decrease, Fushi tarazu factor-1 gene expression

Part of:
- Ecdysone receptor agonism leading to mortality via suppression of Ftz-f1 (AOP 4, as key event)